MNXR187491: reaction in the MetaNetX namespace

Reaction: 4 S-adenosyl-L-homocysteine (MNXM1102167) + 6 CO2 (MNXM13) + a (5E,7E,9E,11E,13Z)-5,9,11,13-tetramethylpentadeca-5,7,9,11,13-pentaene-2,4-dioyl-[acp] (MNXM147639) + 5 NADP(+) (MNXM5) + 7 CoA (MNXM727276) + 5 H2O (WATER) = acetyl-CoA (MNXM1104266) + 6 malonyl-CoA (MNXM1106093) + 4 S-adenosyl-L-methionine (MNXM1363767) + 5 NADPH (MNXM738702) + ACP (MNXM740696)
Not balanced or not checked.
Compounds:
- S-adenosyl-L-homocysteine (MNXM1102167; chebi:57856), C14H20N6O5S, charge 0, SMILES NC1=NC=NC2=C1N=CN2[C@@H]1O[C@H](CSCC[C@H]([NH3+])C(=O)[O-])[C@@H](O)[C@H]1O
- CO2 (MNXM13; chebi:16526), CO2, charge 0, SMILES O=C=O
- a (5E,7E,9E,11E,13Z)-5,9,11,13-tetramethylpentadeca-5,7,9,11,13-pentaene-2,4-dioyl-[acp] (MNXM147639; metacycM:CPD-18059), C32H47N3O10PS*2, charge -1, SMILES [*]N[C@@H](COP(=O)([O-])OCC(C)(C)[C@@H](O)C(=O)NCCC(=O)NCCSC(=O)CC(=O)/C(C)=C/C=C/C(C)=C/C(C)=C/C(C)=C\C)C([*])=O
- NADP(+) (MNXM5; chebi:58349), C21H25N7O17P3, charge -3, SMILES NC(=O)C1=CC=C[N+]([C@@H]2O[C@H](COP(=O)([O-])OP(=O)([O-])OC[C@H]3O[C@@H](N4C=NC5=C4N=CN=C5N)[C@H](OP(=O)([O-])[O-])[C@@H]3O)[C@@H](O)[C@H]2O)=C1
- CoA (MNXM727276; chebi:57287), C21H32N7O16P3S, charge -4, SMILES CC(C)(COP(=O)([O-])OP(=O)([O-])OC[C@H]1O[C@@H](N2C=NC3=C2N=CN=C3N)[C@H](O)[C@@H]1OP(=O)([O-])[O-])[C@@H](O)C(=O)NCCC(=O)NCCS
- H2O (WATER; mnx:WATER), H2O, charge 0, SMILES [H]O[H]
- acetyl-CoA (MNXM1104266; chebi:57288), C23H34N7O17P3S, charge -4, SMILES CC(=O)SCCNC(=O)CCNC(=O)[C@H](O)C(C)(C)COP(=O)([O-])OP(=O)([O-])OC[C@H]1O[C@@H](N2C=NC3=C2N=CN=C3N)[C@H](O)[C@@H]1OP(=O)([O-])[O-]
- malonyl-CoA (MNXM1106093; chebi:57384), C24H33N7O19P3S, charge -5, SMILES CC(C)(COP(=O)([O-])OP(=O)([O-])OC[C@H]1O[C@@H](N2C=NC3=C2N=CN=C3N)[C@H](O)[C@@H]1OP(=O)([O-])[O-])[C@@H](O)C(=O)NCCC(=O)NCCSC(=O)CC(=O)[O-]
- S-adenosyl-L-methionine (MNXM1363767; chebi:59789), C15H23N6O5S, charge 1, SMILES C[S+](CC[C@H]([NH3+])C(=O)[O-])C[C@H]1O[C@@H](N2C=NC3=C2N=CN=C3N)[C@H](O)[C@@H]1O
- NADPH (MNXM738702; chebi:57783), C21H26N7O17P3, charge -4, SMILES NC(=O)C1=CN([C@@H]2O[C@H](COP(=O)([O-])OP(=O)([O-])OC[C@H]3O[C@@H](N4C=NC5=C4N=CN=C5N)[C@H](OP(=O)([O-])[O-])[C@@H]3O)[C@@H](O)[C@H]2O)C=CC1
- ACP (MNXM740696; seedM:cpd11493)

The same reaction in each source database:
- ModelSEED rxn47526: 5 NADPH + 4 S-Adenosyl-L-methionine + Acetyl-CoA + 7 H+ + 6 Malonyl-CoA + ACP = 5 H2O + 5 NADP + 7 CoA + 6 CO2 + 4 S-Adenosyl-homocysteine + CPD-18059
